Protein: DDX11 (DEAD/H-box helicase 11)
Species: Homo sapiens
Database: PhosphoSitePlus regulatory sites
Protein type: EC 3.6.4.13; Helicase; Nucleolus
UniProt: Q96FC9

Modified sites with a known effect (1):
- S237 phosphorylation: YYCSRTHsQLAQFVH | domain DEAD_2 | process: DNA repair, induced; signaling pathway regulation | note: regulates the ATM-DDX11-BRCA2-RAD51 pathway | PMID 38007537
